Automatic matches of the figure's words to Homo sapiens gene names (unchecked): IRS1, PIK3R5, AGRP, IRS4, TSTD1, RPS6KB1, AKT2, PIK3CB, PIK3R4, PIK3R6, AKT1, POMC, AKT3, PIK3CA, PIK3CG, PIK3R3, IRS2, PIK3CD

Caption: PI3K/AKT pathway in normal state and insulin resistance. In normal state, ligand activates PI3K/AKT signalling which inhibits food intake in hypothalamus. And the signalling also inhibits HGP through regulate liver and inhibit lipolysis through regulate adipose tissue. And when the ligand can not pass through BBB, and the ER stress occurs, insulin resistance would occurs in brain, leading to damage PI3K/AKT pathway. Red and black line indicates inhibition and activation respectively. See text for detailed descriptions.
Paper: The PI3K/AKT pathway in obesity and type 2 diabetes. Xingjun Huang, et al. Int J Biol Sci. 2018;14(11):1483-1496. PMC6158718, Figure 4
Pathway figure: PI3K/AKT pathway in normal state and insulin resistance
